Reaction: 2 H2 (MNXM1108018) + coenzyme M-coenzyme B heterodisulfide (MNXM1145) + 2 Oxidized-ferredoxins (MNXM588581) = 2 H(+) (MNXM1) + coenzyme M (MNXM399) + 2 Reduced-ferredoxins (MNXM681091) + coenzyme B (MNXM921)
Mass and charge balanced.

The same reaction in each source database:
- ModelSEED: 2 H+ + CoM + HTP + 2 Reduced-ferredoxins = CoM-S-S-CoB + 2 H2 + 2 Oxidized-ferredoxins

Names: H2:CoB-CoM heterodisulfide,ferredoxin reductase
EC numbers: 1.8.98.5 (H2:CoB-CoM heterodisulfide,ferredoxin reductase)
Source identifiers: ModelSEED rxn42401
MetaNetX MNXR184588
